Pathway: Hormone biosynthesis
Organism: Rutstroemia sp. (strain NJR-2017a WRK4)

Class: Hormone biosynthesis

Member: Alpha-ionylideneethane synthase ABA3, gene ABA3, UniProt P0DY63, EC 4.2.3.-, 4.2.3.47
  (2E,6E)-farnesyl diphosphate => (2Z,4E)-alpha-ionylideneethane + diphosphate [RHEA:85707] PMID:39747870
  (2E,6E)-farnesyl diphosphate => (E)-beta-farnesene + diphosphate [RHEA:27425] PMID:39747870
  (E)-beta-farnesene => (2Z,4E,6E)-allofarnesene [RHEA:85711] PMID:39747870
  (2Z,4E,6E)-allofarnesene => (2Z,4E)-alpha-ionylideneethane [RHEA:85715] PMID:39747870
  Cofactors: Mg(2+), Zn(2+)
  Evidence for the pathway: experimental (PMID:39747870)
